Pathway: urea degradation
Organism: Clostridium perfringens

Class: Nitrogen metabolism

Sub-pathway: CO(2) and NH(3) from urea (urease route)
Step 1 of 1: Urease subunit gamma, gene ureA, UniProt P94667, EC 3.5.1.5
  urea + 2 H2O + H(+) = hydrogencarbonate + 2 NH4(+) [RHEA:20557]
  Location: Cytoplasm
  Evidence for the pathway: by sequence model
Step 1 of 1: Urease subunit beta, gene ureB, UniProt P94668, EC 3.5.1.5
  urea + 2 H2O + H(+) = hydrogencarbonate + 2 NH4(+) [RHEA:20557]
  Location: Cytoplasm
  Evidence for the pathway: by sequence model
Step 1 of 1: Urease subunit alpha, gene ureC, UniProt P94669, EC 3.5.1.5
  urea + 2 H2O + H(+) = hydrogencarbonate + 2 NH4(+) [RHEA:20557]
  Cofactors: Ni cation
  Location: Cytoplasm
  Evidence for the pathway: by sequence model
